EC 1.1.99.40: (R)-2-hydroxyglutarate--pyruvate transhydrogenase

Reaction catalysed:
- (R)-2-hydroxyglutarate + pyruvate = (R)-lactate + 2-oxoglutarate
Comments:
- The enzyme, characterized in the yeast Saccharomyces cerevisiae, also functions as EC 1.1.2.4 and is active with oxaloacetate as electron acceptor forming (R)-malate.
Class: Oxidoreductases (EC 1.-.-.-) > Acting on the CH-OH group of donors (EC 1.1.-.-) > With other acceptors (EC 1.1.99.-)
Rhea reactions: (R)-2-hydroxyglutarate + pyruvate = (R)-lactate + 2-oxoglutarate (RHEA:51608); (R)-2-hydroxyglutarate + oxaloacetate = (R)-malate + 2-oxoglutarate (RHEA:51612)
Cofactors recorded on its proteins: FAD (2)

Swiss-Prot proteins (2 in 1 organisms):
- Saccharomyces cerevisiae (strain ATCC 204508 / S288c) (Baker's yeast): DLD2 (P46681), DLD3 (P39976)
